Agmatine biosynthesis in Pyrobaculum islandicum (strain DSM 4184 / JCM 9189 / GEO3)

Class: Amine and polyamine biosynthesis

Sub-pathway: agmatine from L-arginine
Step 1 of 1: Arginine decarboxylase proenzyme, gene Pisl_1714, UniProt A1RV83, EC 4.1.1.19
  L-arginine + H(+) = agmatine + CO2 [RHEA:17641]
  Cofactors: pyruvate
  Function: Specifically catalyzes the decarboxylation of L-arginine to agmatine. Has no S-adenosylmethionine decarboxylase (AdoMetDC) activity.
  Evidence for the pathway: by sequence model
